Relations of Homo sapiens RNF126P1 in Comparative Toxicogenomics Database, through Pathway Commons

RNF126P1 is affected by benzo[a]pyrene [PMID 27901495]; bisphenol A [PMID 31601247]; fulvestrant [PMID 31601247].